Caption: Schematic diagram of eIF2α phosphorylation signaling pathway family in response to Newcastle disease virus during protein synthesis
Paper: Exploring the genetic basis of Newcastle disease virus in chickens: a comprehensive review. Haile Berihulay, et al. Front Immunol. 2025;16(NA). PMC12245680, F3
Pathway figure: Exploring the genetic basis of Newcastle disease virus in chickens: a comprehensive review
